A lipid-related gene of Mus musculus (LIPID MAPS Proteome Database).

EC Number: 2.7.8.-
Catalytic Activity: CoA-[4'-phosphopantetheine] + apo-[acyl- carrier-protein] = adenosine 3',5'-bisphosphate + holo-[acyl- carrier-protein].
Cofactor: Name=Mg(2+); Xref=ChEBI:CHEBI:18420; Evidence={ECO:0000250}; Note=Binds 1 Mg(2+) ion. {ECO:0000250};
Function: Catalyzes the post-translational modification of target proteins by phosphopantetheine. Can transfer the 4'- phosphopantetheine moiety from coenzyme A to a serine residue of a broad range of acceptors, such as the acyl carrier domain of FASN (in vitro) (By similarity). {ECO:0000250}.
Similarity: Belongs to the P-Pant transferase superfamily. AcpS family. {ECO:0000305}.
Subcellular Location: Cytoplasm {ECO:0000250}.
Subunit: Monomer. Interacts with FASN (By similarity). {ECO:0000250}.
KEGG pathways: Pantothenate and CoA biosynthesis
Reactome pathways: Defective MMADHC causes methylmalonic aciduria and homocystinuria type cblD; Metabolism of water-soluble vitamins and cofactors; Vitamin B5 (pantothenate) metabolism
GO function: holo-[acyl-carrier-protein] synthase activity (ISS); magnesium ion binding (ISS)
GO process: macromolecule biosynthetic process (IEA)
GO component: cytoplasm (IEA); extracellular vesicular exosome (IEA)
Domains: 4'-phosphopantetheinyl transferase superfamily

The entry described above is Aasdhppt, aminoadipate-semialdehyde dehydrogenase-phosphopantetheinyl transferase (Mus musculus).